Enzyme: PR:000025963
Species: Homo sapiens
Database: iPTMnet

Substrates (phosphorylation sites) (1):
- SMAD2 (SMAD family member 2): S465 (PRO); S467 (PRO); S435 (PRO); S437 (PRO); PMID 11027280, 12193595, 8980228, 9346966
